MNXR175505: haloacetate halidohydrolase

Reaction: glycolate (MNXM222) + Halides (MNXM526184) = Haloacetates (MNXM526188) + H2O (WATER)
Not balanced or not checked.
EC numbers: 3.8.1.3 (haloacetate dehalogenase)

The same reaction in each source database:
- ModelSEED rxn19881 (haloacetate halidohydrolase; HALOACETATE-DEHALOGENASE-RXN.c; haloacetate dehalogenase; monohaloacetate dehalogenase): H2O + Haloacetates = Glycolate + Halides
